Plagl2: innate immunity interactions
Curated in InnateDB. Organism: Mus musculus.

Stat4 interacts with Plagl2 (transcriptional regulation; Plagl2 dna). chromatin immunoprecipitation array, CD4-positive helper T cell, PMID 19710469